Curated chemical-gene interactions, Comparative Toxicogenomics Database
Organism: Dugesia japonica

The compound results in increased expression of mRNA:
- GPX1 (PMID 32372209)

The compound affects the expression of mRNA:
- HSP40 (PMID 32372209)

Effects on cell and tissue processes:
- the compound affects glutathione peroxidase activity (PMID 32372209)

Compound: glyphosate, isopropyl amine salt (MeSH C510942)
